LPS lipid A biosynthesis in Acidiphilium cryptum (strain JF-5)

Class: Bacterial outer membrane biogenesis

Member: Bifunctional protein GlmU, gene glmU (Acry_2275), UniProt A5G0T8, EC 2.7.7.23, 2.3.1.157
  alpha-D-glucosamine 1-phosphate + acetyl-CoA = N-acetyl-alpha-D-glucosamine 1-phosphate + CoA + H(+) [RHEA:13725]
  N-acetyl-alpha-D-glucosamine 1-phosphate + UTP + H(+) = UDP-N-acetyl-alpha-D-glucosamine + diphosphate [RHEA:13509]
  Cofactors: Mg(2+)
  Location: Cytoplasm
  Function: Catalyzes the last two sequential reactions in the de novo biosynthetic pathway for UDP-N-acetylglucosamine (UDP-GlcNAc). The C-terminal domain catalyzes the transfer of acetyl group from acetyl coenzyme A to glucosamine-1-phosphate (GlcN-1-P) to produce N-acetylglucosamine-1-phosphate (GlcNAc-1-P), which is converted into UDP-GlcNAc by the transfer of uridine 5-monophosphate (from uridine 5-triphosphate), a reaction catalyzed by the N-terminal domain.
  Evidence for the pathway: by sequence model
